Target: TIMM23
Organism: Homo sapiens
Identifier: O14925
Protein name: Mitochondrial import inner membrane translocase subunit Tim23

Regulation collected from pathway and interaction resources:
Signalling regulators without a cited paper, each activates TIMM23: RAF1 [Wang]
Binding partners, no direction known: TIMM17A [HINT, HPRD; PMID 10339406, 8893850]; TIMM17B [HINT, HPRD, HuRI, IntAct; PMID 23263864, 10339406, 32296183]; TIMM50 [HINT, HPRD; PMID 15044455, 23260140, 12437925]

Intercellular roles and location: intracellular, transmembrane